EC 3.4.22.34: Legumain (BRENDA) (part 1 of 8)
Reaction: hydrolysis of proteins and small molecule substrates at -Asn-/-Xaa- bonds
Class: Hydrolases > Acting on peptide bonds (peptidases) > Cysteine endopeptidases
Synonyms: More, Bean endopeptidase, Vicilin peptidohydrolase, Phaseolin, Proteinase B, Asparaginyl endopeptidase, Antigen Sj32, Antigen SM32, asparaginyl endopepidase, Asn-specific vacuolar cysteine proteinase, As-specific vacuolar cysteine proteinase, AEP, asparagine endopeptidase, lysosomal asparaginycysteine endopeptidase, aspartate-specific endopeptidase, lysosomal cysteine proteinase, asparaginyl-specific cysteine endopeptidase, schistosome legumain, Sm32, N197 legumain, hemoglobinase, VPE, vacuolar processing enzyme, osteoclast inhibitory peptide 2, vacuolar processing enzyme 1a, VPE1a, vacuolar processing enzyme 1b, VPE1b, Sj32, vacuolar processing enzyme 2, VPE2, vacuolar processing enzyme 3, VPE3, SPAE, asparaginyl proteinase, cysteine protease 1, LGMN, c197 Sm32, C197 legumain, SmAE protein, IrAE protein, legumain, HlLgm, HlLgm2, Ov-aep-1, TvAE1, IrAE, SmAE, asparaginyl endopeptidase legumain, PrVPE1, LeG, lysosomal asparaginyl endopeptidase, asparaginly endopeptidase, asparaginyl endopeptidase,, Leg-2, Leg-4, asparagyl-endopeptidase, Leg1, Leg2, Leg3, Leg4, Leg5, isae1, legumain-1, LEG-1, AtLEGgamma, TcLEG3, TcLEG6, TcLEG9, isae2

Protein in Homo sapiens: studied in [Chen 2001, Loak 2003, Halfon 1998, Mathieu 2002, Murthy 2005, Wolk 2005, Chen 2004a, Vigneswaran 2006, Stern 2009, Briggs 2010, Lee 2011, Andrade 2011, Smith 2012, Solberg 2015]; LGMN (Q99538) [Chen 1997, Choi 1999, Brindley 2004, Dall 2012, Dall 2015, Elsaesser 2017, Dall 2016, Ness 2015, Ness 2016, Eddie 2019, Vidmar 2017, Zhao 2018]; LGMN (Q99538) (Homo sapiens) [Martinez 2007, Sexton 2007]; LGMN (Q99538) (LGMN (Q99538): Homo sapiens) [Clerin 2008]
Reaction and mechanism in Homo sapiens: hydrolysis of proteins and small molecule substrates at -Asn-/-Xaa- bonds (the enzyme contains essential catalytic His and Cys residues) [Chen 2004a]
Natural substrates and products in Homo sapiens: progelatinase A + H2O -> gelatinase A + ? (in cell culture of human fibrosarcoma HT1080 cells, 72 kDa proform, activation by cleavage of an asparaginyl peptide bond at Asn109-Tyr110 or Asn111-Phe112 to form the N-terminus of the mature active gelatinase; product: 62 kDa mature form) [Chen 2001]; protein + H2O -> peptides (enzyme is involved in antigen presentation within class II MHC positive cells and in pro-protein processing) [Loak 2003]; protein + H2O -> peptides [Halfon 1998, Chen 1997, Choi 1999, Mathieu 2002]; enzyme inhibits osteoclast-like multinucleated cell formation in humans by more than 60% and bone resorption in the fetal rat long bone [Choi 1999]; the enzyme controls antigen processing performing the key step, mechanism, the enzyme expression is reduced in endotoxin-tolerant monocytes and by lipopolysaccharide priming [Wolk 2005]; the inhibition of osteoclast formation and bone resorption is a nonenzymatic function of prolegumain [Chen 2004a]; progelatinase A + H2O -> gelatinase A + gelatinase A propeptide (activation) [Chen 2004a]; silencing of endogenous specific inhibitor cystatin M by siRNA leads to increased enzyme activity in MDA-686Ln cells and increasec cell migration/proliferation, and also to reduced cysteine protease inhibitor activity, overview [Vigneswaran 2006]; involved in lysosomal processing of bacterial antigens for MHC class II presentation [Sexton 2007]; enzyme promote cell migration and is associated with enhanced tissue invasion and metastases [Stern 2009]; legumain is a member of the C13 family of peptidases that specifically cleaves asparaginyl bonds [Stern 2009]; cystatin E + H2O -> ? [Dall 2015]
Substrates and products in Homo sapiens: gelatinase + H2O -> gelatinase fragment (62 kDa active form, cleavage site is Asn430; product: 36 kDa active form) [Chen 2001]; no activity with pro-/gelatinase B [Chen 2001]; progelatinase A + H2O -> gelatinase + ? (72 kDa proform, activation by cleavage of an asparaginyl peptide bonde to form the N-terminus of the mature active gelatinase; product: 62 kDa mature form) [Chen 2001]; benzyloxycarbonyl-Ala-Ala-Asn-4-methylcouamrin-7-amide + H2O -> benzyloxycarbonyl-Ala-Ala-Asn + 7-amino-4-methylcoumarin [Loak 2003]; myelin basic protein + H2O -> ? [Loak 2003]; protein + H2O -> peptides [Loak 2003]; tetanus toxin + H2O -> ? [Loak 2003]; benzyloxycarbonyl-Ala-Ala-Asn-4-methylcoumarin-7-amide + H2O -> benzyloxycarbonyl-Ala-Ala-Asn + 7-amino-4-methylcoumarin [Halfon 1998, Mathieu 2002]; legumain + H2O -> processed legumain + N-terminal and C-terminal prodomains (autocatalysis) [Halfon 1998]; no activity with benzyloxycarbonyl-Gly-Ala-Gln-4-methylcoumarin-7-amide [Halfon 1998]; succinyl-Tyr-Val-Ala-Asn-4-methylcoumarin-7-amide + H2O -> succinyl-Tyr-Val-Ala-Asn + 7-amino-4-methylcoumarin [Halfon 1998]; acetyl-Pro-Thr-Asn-4-methylcoumarin-7-amide + H2O -> acetyl-Pro-Thr-Asn + 7-amino-4-methylcoumarin [Mathieu 2002]; acetyl-Thr-Ala-Asn-4-methylcoumarin-7-amide + H2O -> acetyl-Thr-Ala-Asn + 7-amino-4-methylcoumarin [Mathieu 2002]; no activity with acetyl-Phe-Tyr-Asn-4-methylcoumarin-7-amide [Mathieu 2002]; Boc-Asn-4-nitrophenyl ester + H2O -> Boc-Asn + 4-nitrophenol [Chen 2004a]; progelatinase A + H2O -> gelatinase A + gelatinase A propeptide [Chen 2004a]; Z-Ala-Ala-Asn-7-amido-4-methylcoumarin + H2O -> Z-Ala-Ala-Asn + 7-amino-4-methylcoumarin [Chen 2004a, Vigneswaran 2006, Smith 2012]; benzyloxycarbonyl-Ala-Ala-Asn-4-methylcoumarin-7-amide + H2O -> benzyloxycarbonyl-Ala-Ala-Asn + 7-amino-4-methylcoumarin (inhibitory activity of phytocystatin variants of Hordeum vulgare tested against commercial human legumain) [Martinez 2007]; subsite specificity of legumain analyzed to design fluorescent activity-based probes for monitoring endogenous legumain activity [Sexton 2007]; carbobenzyloxy-Ala-Ala-Asn-ethylenediamine-etoposide + H2O -> etoposide-ethylenediamine + carbobenzyloxy-Ala-Ala-Asn (legumain releases the chemotherapeutic agent etoposide, as the active drug) [Stern 2009]; CBZ-Ala-Ala-Asn-amido-4-methylcoumarin + H2O -> CBZ-Ala-Ala-Asn + 7-amino-4-methylcoumarin [Stern 2009]; benzyloxycarbonyl-Ala-Ala-Asn-7-amido-4-methylcoumarin + H2O -> benzyloxycarbonyl-Ala-Ala-Asn + 7-amino-4-methylcoumarin [Briggs 2010, Ness 2015, Ness 2016, Eddie 2019, Zhao 2018]
Substrates and products in Homo sapiens: Ac-Tyr-Val-Ala-Asp-4-nitroanilide + H2O -> ? [Dall 2012]; benzoyl-L-Arg-4-nitroanilide + H2O -> ? [Dall 2012]; Cbz-Ala-Ala-Asn-7-amido-4-methylcoumarin + H2O -> Cbz-Ala-Ala-Asn + 7-amino-4-methylcoumarin [Lee 2011]; Hemoglobin + H2O -> ? [Solberg 2015]; the cysteine protease enzyme legumain hydrolyzes peptide bonds with high specificity after asparagine and under more acidic conditions after aspartic acid. Legumain additionally exhibits ligase activity that prevails at pH above 5.5. Ligation is not the exact reverse of the proteolysis but can proceed via two distinct routes. Whereas the transpeptidation route involves aminolysis of the thioester, at pH 6 a cysteine-independent, histidine-assisted ligation route is detected [Elsaesser 2017]; ideal cleavage sequence: Pro-Thr-Asn (P3-P2-P1) [Dall 2016]; benzyloxycarbonyl-Ala-Ala-Asn-7-amido-4-methylcoumarin + H2O -> benzyloxycarbonyl-Ala-Ala-Asn + 7-amino-4-methylcoumarin (the canonical Asn P1 specificity is only observed at pH 6.0, whereas a decrease in pH to 5.0 or even 4.0 results in a substantially increased number of cleavages of which almost half are after Asp) [Vidmar 2017]; benzyloxycarbonyl-Ala-Ala-Asp-7-amido-4-methylcoumarin + H2O -> benzyloxycarbonyl-Ala-Ala-Asp + 7-amino-4-methylcoumarin (the canonical Asn P1 specificity is only observed at pH 6.0, whereas a decrease in pH to 5.0 or even 4.0 results in a substantially increased number of cleavages of which almost half are after Asp) [Vidmar 2017]; a gel based label-free proteomic approach (DIPPS-direct in-gel profiling of protease specificity) is developed that enables quick and reliable determination of protease cleavage specificities under large variety of experimental conditions. The methodology is based on in-gel digestion of the gel-separated proteome with the studied protease, enrichment of cleaved peptides by gel extraction, and subsequent mass spectrometry analysis combined with a length-limited unspecific database search. Specificity profiling of legumain at pH 4.0 reveales a pH-dependent change in the specificity of this protease. The canonical Asn P1 specificity is only observed at pH 6.0, whereas a decrease in pH to 5.0 or even 4.0 results in a substantially increased number of cleavages of which almost half are after Asp [Vidmar 2017]
Activators (+) in Homo sapiens: the enzyme requires activation by a thiol compound [Chen 2004a]; expression levels of endogenous legumain elevate in HEK-293 cells following stress [Stern 2009]
Inhibitors (-) in Homo sapiens: 2,2-dimethyl-propionic acid 3-benzyloxycarbonylamino-4-carbamoyl-2-oxo-butyl ester (weak inhibition) [Loak 2003]; 2,6-dimethyl-benzoic acid 3-benzyloxycarbonylamino-4-carbamoyl-2-oxo-butyl ester (enters cells and causes complete, irreversible inhibition of the enzyme, inhibition of autocatalytic processing in vivo) [Loak 2003]; benzoic acid 3-benzyloxycarbonylamino-4-carbamoyl-2-oxo-butyl ester [Loak 2003]; caspase 1 inhibitor V [Loak 2003]; cystatin C [Loak 2003]; no inhibition by E-64 and leupeptin [Loak 2003]; asparaginyl endopeptidase inhibitor (i.e. AEPi or cysteine protease inhibitor) [Wolk 2005]; the enzyme expression is reduced by lipopolysaccharide priming and in endotoxin-tolerant monocytes [Wolk 2005]; cystatin M (specific endogenous inhibitor of lysosomal cysteine proteases, diverse tissue distribution, target specificity, and biological function, overview, high expression level in MDA-686Ln cells, silencing of cystatin M by siRNA leads to increased enzyme activity in MDA-686Ln cells) [Vigneswaran 2006]; inhibitory activity of the phytocystatins HvCPI-4 of Hordeum vulgare and FaCPI-1 of Fragaria sp. measured by the inhibition of legumain proteinase activity, ability of HvCPI-4 and FaCPI-1 to inhibit human legumain in vitro demonstrated [Martinez 2007]; inhibitor specificity profiles of cathepsin B and legumain regarded and used for analysis of the suitability of fluorescent activity-based probes [Sexton 2007]; cystatin E/M [Briggs 2010]; Ac-Tyr-Val-Ala-Asp-chloromethylketone (the rate of inhibition by Asp-CMK is approximately 3times more rapid at pH 4.0 than at pH 5.5) [Dall 2012]; Ala-Ala-Asn-chloromethylketone (the rate of inhibition by Asn-CMK is approximately 1.3times more rapid at pH 5.5 than at pH 4.0) [Dall 2012]; (1-[[(2S)-2-([2-(2-amino-2-oxoethyl)-2-[(2E)-4-ethoxy-4-oxobut-2-enoyl]hydrazinyl]carbonyl)pyrrolidin-1-yl]carbonyl]cyclopropyl)carbamic acid [Lee 2011]; (1-[[(2S)-2-[[2-(2-amino-2-oxoethyl)-2-[[(2S,3S)-3-(ethoxycarbonyl)oxiran-2-yl]carbonyl]hydrazinyl]carbonyl]pyrrolidin-1-yl]carbonyl]cyclopropyl)carbamic acid [Lee 2011]; (2S)-2-([2-(2-amino-2-oxoethyl)-2-[(2E)-4-ethoxy-4-oxobut-2-enoyl]hydrazinyl]carbonyl)pyrrolidine-1-carboxylic acid [Lee 2011]; (2S)-2-[[2-(2-amino-2-oxoethyl)-2-[[(2S,3S)-3-(ethoxycarbonyl)oxiran-2-yl]carbonyl]hydrazinyl]carbonyl]pyrrolidine-1-carboxylic acid [Lee 2011]; (3-[[(2S)-2-([2-(2-amino-2-oxoethyl)-2-[(2E)-4-ethoxy-4-oxobut-2-enoyl]hydrazinyl]carbonyl)pyrrolidin-1-yl]carbonyl]phenyl)carbamic acid [Lee 2011]
Inhibitors (-) in Homo sapiens: (4-[[(2S)-2-([2-(2-amino-2-oxoethyl)-2-[(2E)-4-ethoxy-4-oxobut-2-enoyl]hydrazinyl]carbonyl)pyrrolidin-1-yl]carbonyl]benzyl)carbamic acid [Lee 2011]; 2-[[(2S)-2-([2-(2-amino-2-oxoethyl)-2-[(2E)-4-ethoxy-4-oxobut-2-enoyl]hydrazinyl]carbonyl)pyrrolidin-1-yl]carbonyl]piperidine-1-carboxylic acid [Lee 2011]; 3-[[(2S)-2-([2-(2-amino-2-oxoethyl)-2-[(2E)-4-ethoxy-4-oxobut-2-enoyl]hydrazinyl]carbonyl)pyrrolidin-1-yl]carbonyl]-3,4-dihydroisoquinoline-2(1H)-carboxylic acid [Lee 2011]; 4-[[(2S)-2-([2-(2-amino-2-oxoethyl)-2-[(2E)-4-ethoxy-4-oxobut-2-enoyl]hydrazinyl]carbonyl)pyrrolidin-1-yl]carbonyl]-1,3-thiazolidine-3-carboxylic acid [Lee 2011]; [(2S)-1-[(2S)-2-([2-(2-amino-2-oxoethyl)-2-[(2E)-4-ethoxy-4-oxobut-2-enoyl]hydrazinyl]carbonyl)pyrrolidin-1-yl]-3-[4-hydroxy-3-[hydroxy(oxo)ammonio]phenyl]-1-oxopropan-2-yl]carbamate [Lee 2011]; [(2Z)-1-[(2S)-2-([2-(2-amino-2-oxoethyl)-2-[(2E)-4-ethoxy-4-oxobut-2-enoyl]hydrazinyl]carbonyl)pyrrolidin-1-yl]-1-oxobut-2-en-2-yl]carbamic acid [Lee 2011]; [1-[(2S)-2-([2-(2-amino-2-oxoethyl)-2-[(2E)-4-ethoxy-4-oxobut-2-enoyl]hydrazinyl]carbonyl)pyrrolidin-1-yl]-1-oxobutan-2-yl]carbamic acid [Lee 2011]; [1-[(2S)-2-([2-(2-amino-2-oxoethyl)-2-[(2E)-4-ethoxy-4-oxobut-2-enoyl]hydrazinyl]carbonyl)pyrrolidin-1-yl]-1-oxopent-4-yn-2-yl]carbamic acid [Lee 2011]; [1-[(2S)-2-([2-(2-amino-2-oxoethyl)-2-[(2E)-4-ethoxy-4-oxobut-2-enoyl]hydrazinyl]carbonyl)pyrrolidin-1-yl]-2-methyl-1-oxopropan-2-yl]carbamic acid [Lee 2011]; [1-[(2S)-2-([2-(2-amino-2-oxoethyl)-2-[(2E)-4-ethoxy-4-oxobut-2-enoyl]hydrazinyl]carbonyl)pyrrolidin-1-yl]-3-methyl-1-oxobut-2-en-2-yl]carbamic acid [Lee 2011]; [1-[(2S)-2-[[2-(2-amino-2-oxoethyl)-2-[[(2R,3R)-3-(ethoxycarbonyl)oxiran-2-yl]carbonyl]hydrazinyl]carbonyl]pyrrolidin-1-yl]-1-oxobutan-2-yl]carbamic acid [Lee 2011]; cystatin E/M (cystatin E/M controls both intra- and extracellular legumain activity) [Smith 2012]; atorvastatin [Solberg 2015]; the enzyme is not inhibited by the broad spectrum cysteine protease inhibitors E-64, PMSF nor by the aspartate protease inhibitor pepstatin A [Dall 2016]; N-[(1S)-3-amino-1-cyano-3-oxopropyl]-1-(2',4'-dichloro[1,1'-biphenyl]-4-sulfonyl)-L-prolinamide [Ness 2015]; N-[(1S)-3-amino-1-cyano-3-oxopropyl]-1-(2'-chloro[1,1'-biphenyl]-4-sulfonyl)-L-prolinamide [Ness 2015]; N-[(1S)-3-amino-1-cyano-3-oxopropyl]-1-(2,4-dichlorobenzene-1-sulfonyl)-L-prolinamide [Ness 2015]; N-[(1S)-3-amino-1-cyano-3-oxopropyl]-1-(3',4'-dichloro[1,1'-biphenyl]-4-sulfonyl)-L-prolinamide [Ness 2015]
Inhibitors (-) in Homo sapiens: N-[(1S)-3-amino-1-cyano-3-oxopropyl]-1-(3',4'-difluoro[1,1'-biphenyl]-4-sulfonyl)-L-prolinamide [Ness 2015]; N-[(1S)-3-amino-1-cyano-3-oxopropyl]-1-(3'-fluoro[1,1'-biphenyl]-4-sulfonyl)-L-prolinamide [Ness 2015]; N-[(1S)-3-amino-1-cyano-3-oxopropyl]-1-(4'-chloro[1,1'-biphenyl]-4-sulfonyl)-L-prolinamide [Ness 2015]; N-[(1S)-3-amino-1-cyano-3-oxopropyl]-1-(4'-cyano[1,1'-biphenyl]-4-sulfonyl)-L-prolinamide [Ness 2015]; N-[(1S)-3-amino-1-cyano-3-oxopropyl]-1-(4'-ethyl[1,1'-biphenyl]-4-sulfonyl)-L-prolinamide [Ness 2015]; N-[(1S)-3-amino-1-cyano-3-oxopropyl]-1-(4'-methoxy[1,1'-biphenyl]-4-sulfonyl)-L-prolinamide [Ness 2015]; N-[(1S)-3-amino-1-cyano-3-oxopropyl]-1-(4'-methyl[1,1'-biphenyl]-4-sulfonyl)-L-prolinamide [Ness 2015]; N-[(1S)-3-amino-1-cyano-3-oxopropyl]-1-(4'-tert-butyl[1,1'-biphenyl]-4-sulfonyl)-L-prolinamide [Ness 2015]; N-[(1S)-3-amino-1-cyano-3-oxopropyl]-1-(4-bromobenzene-1-sulfonyl)-L-prolinamide [Ness 2015]; N-[(1S)-3-amino-1-cyano-3-oxopropyl]-1-(4-chlorobenzene-1-sulfonyl)-L-prolinamide [Ness 2015]; N-[(1S)-3-amino-1-cyano-3-oxopropyl]-1-(4-fluorobenzene-1-sulfonyl)-L-prolinamide [Ness 2015]; N-[(1S)-3-amino-1-cyano-3-oxopropyl]-1-([1,1'-biphenyl]-4-sulfonyl)-L-prolinamide [Ness 2015]; N-[(1S)-3-amino-1-cyano-3-oxopropyl]-1-[2'-(trifluoromethyl)[1,1'-biphenyl]-4-sulfonyl]-L-prolinamide [Ness 2015]; N-[(1S)-3-amino-1-cyano-3-oxopropyl]-1-[4'-(propan-2-yl)[1,1'-biphenyl]-4-sulfonyl]-L-prolinamide [Ness 2015]; N-[(1S)-3-amino-1-cyano-3-oxopropyl]-1-[4'-(trifluoromethyl)[1,1'-biphenyl]-4-sulfonyl]-L-prolinamide [Ness 2015]; N-[(1S)-3-amino-1-cyano-3-oxopropyl]-1-[4'-[(propan-2-yl)oxy][1,1'-biphenyl]-4-sulfonyl]-L-prolinamide [Ness 2015]; N-[(1S)-3-amino-1-cyano-3-oxopropyl]-1-[4-(2H-1,3-benzodioxol-5-yl)benzene-1-sulfonyl]-L-prolinamide [Ness 2015]; N-[(1S)-3-amino-1-cyano-3-oxopropyl]-1-[4-(trifluoromethyl)benzene-1-sulfonyl]-L-prolinamide [Ness 2015]; (2S)-N-[(1S)-3-amino-1-cyano-3-oxopropyl]-2-[[(2',3'-difluoro[1,1'-biphenyl]-4-yl)methyl](methanesulfonyl)amino]butanamide [Ness 2016]; N-[(1S)-3-amino-1-cyano-3-oxopropyl]-N2-(ethanesulfonyl)-N2-[(3'-fluoro[1,1'-biphenyl]-4-yl)methyl]-L-alaninamide [Ness 2016]; N-[(1S)-3-amino-1-cyano-3-oxopropyl]-N2-(methanesulfonyl)-N2-[(3'-methoxy[1,1'-biphenyl]-4-yl)methyl]-D-alaninamide [Ness 2016]; N-[(1S)-3-amino-1-cyano-3-oxopropyl]-N2-(methanesulfonyl)-N2-[(3'-methoxy[1,1'-biphenyl]-4-yl)methyl]-L-alaninamide [Ness 2016]; N-[(1S)-3-amino-1-cyano-3-oxopropyl]-N2-(methanesulfonyl)-N2-[(3'-propoxy[1,1'-biphenyl]-4-yl)methyl]-D-alaninamide [Ness 2016]
Inhibitors (-) in Homo sapiens: N-[(1S)-3-amino-1-cyano-3-oxopropyl]-N2-(methanesulfonyl)-N2-[(3'-propoxy[1,1'-biphenyl]-4-yl)methyl]-L-alaninamide [Ness 2016]; N-[(1S)-3-amino-1-cyano-3-oxopropyl]-N2-(methanesulfonyl)-N2-[[3'-(trifluoromethyl)[1,1'-biphenyl]-4-yl]methyl]-L-alaninamide [Ness 2016]; N-[(1S)-3-amino-1-cyano-3-oxopropyl]-N2-[(2',3'-difluoro[1,1'-biphenyl]-4-yl)methyl]-N2-(2-methylpropane-1-sulfonyl)-L-alaninamide [Ness 2016]; N-[(1S)-3-amino-1-cyano-3-oxopropyl]-N2-[(2',3'-difluoro[1,1'-biphenyl]-4-yl)methyl]-N2-(ethanesulfonyl)-L-alaninamide [Ness 2016]; N-[(1S)-3-amino-1-cyano-3-oxopropyl]-N2-[(2',3'-difluoro[1,1'-biphenyl]-4-yl)methyl]-N2-(methanesulfonyl)-D-alaninamide [Ness 2016]; N-[(1S)-3-amino-1-cyano-3-oxopropyl]-N2-[(2',3'-difluoro[1,1'-biphenyl]-4-yl)methyl]-N2-(methanesulfonyl)-L-norvalinamide [Ness 2016]; N-[(1S)-3-amino-1-cyano-3-oxopropyl]-N2-[(2',3'-difluoro[1,1'-biphenyl]-4-yl)methyl]-N2-(propane-1-sulfonyl)-L-alaninamide [Ness 2016]; N-[(1S)-3-amino-1-cyano-3-oxopropyl]-N2-[(2'-fluoro[1,1'-biphenyl]-4-yl)methyl]-N2-(methanesulfonyl)-L-alaninamide [Ness 2016]; N-[(1S)-3-amino-1-cyano-3-oxopropyl]-N2-[(3',4'-difluoro[1,1'-biphenyl]-4-yl)methyl]-N2-(methanesulfonyl)-D-alaninamide [Ness 2016]; N-[(1S)-3-amino-1-cyano-3-oxopropyl]-N2-[(3',4'-difluoro[1,1'-biphenyl]-4-yl)methyl]-N2-(methanesulfonyl)-L-alaninamide [Ness 2016]; N-[(1S)-3-amino-1-cyano-3-oxopropyl]-N2-[(3',5'-difluoro[1,1'-biphenyl]-4-yl)methyl]-N2-(methanesulfonyl)-D-alaninamide [Ness 2016]; N-[(1S)-3-amino-1-cyano-3-oxopropyl]-N2-[(3'-chloro[1,1'-biphenyl]-4-yl)methyl]-N2-(methanesulfonyl)alaninamide [Ness 2016]; N-[(1S)-3-amino-1-cyano-3-oxopropyl]-N2-[(3'-ethoxy[1,1'-biphenyl]-4-yl)methyl]-N2-(methanesulfonyl)-L-alaninamide [Ness 2016]; N-[(1S)-3-amino-1-cyano-3-oxopropyl]-N2-[(3'-fluoro[1,1'-biphenyl]-4-yl)methyl]-N2-(2-methylpropane-1-sulfonyl)-L-alaninamide [Ness 2016]; N-[(1S)-3-amino-1-cyano-3-oxopropyl]-N2-[(3'-fluoro[1,1'-biphenyl]-4-yl)methyl]-N2-(methanesulfonyl)-D-alaninamide [Ness 2016]; N-[(1S)-3-amino-1-cyano-3-oxopropyl]-N2-[(3'-fluoro[1,1'-biphenyl]-4-yl)methyl]-N2-(methanesulfonyl)-L-alaninamide [Ness 2016]; N-[(1S)-3-amino-1-cyano-3-oxopropyl]-N2-[(3'-fluoro[1,1'-biphenyl]-4-yl)methyl]-N2-(methanesulfonyl)-L-norvalinamide [Ness 2016]; N-[(1S)-3-amino-1-cyano-3-oxopropyl]-N2-[(4'-fluoro[1,1'-biphenyl]-4-yl)methyl]-N2-(methanesulfonyl)-L-alaninamide [Ness 2016]; N-[(1S)-3-amino-1-cyano-3-oxopropyl]-2,2-dimethyl-3-[2'-(trifluoromethyl)[1,1'-biphenyl]-4-sulfonyl]propanamide [Eddie 2019]
Inhibitors (-) in Homo sapiens: N-[(1S)-3-amino-1-cyano-3-oxopropyl]-2,2-dimethyl-3-[4'-(trifluoromethyl)[1,1'-biphenyl]-4-sulfonyl]propanamide [Eddie 2019]; N-[(1S)-3-amino-1-cyano-3-oxopropyl]-2,2-dimethyl-3-[4-(1-methyl-1H-indazol-5-yl)benzene-1-sulfonyl]propanamide [Eddie 2019]; N-[(1S)-3-amino-1-cyano-3-oxopropyl]-2,2-dimethyl-3-[4-(1-methyl-1H-indazol-7-yl)benzene-1-sulfonyl]propanamide [Eddie 2019]; N-[(1S)-3-amino-1-cyano-3-oxopropyl]-2,2-dimethyl-3-[4-(2-methyl-2H-indazol-5-yl)benzene-1-sulfonyl]propanamide [Eddie 2019]; N-[(1S)-3-amino-1-cyano-3-oxopropyl]-2,2-dimethyl-3-[4-(2-methyl-2H-indazol-7-yl)benzene-1-sulfonyl]propanamide [Eddie 2019]; N-[(1S)-3-amino-1-cyano-3-oxopropyl]-2,2-dimethyl-3-[4-(4-methylpyridin-3-yl)benzene-1-sulfonyl]propanamide [Eddie 2019]; N-[(1S)-3-amino-1-cyano-3-oxopropyl]-2,2-dimethyl-3-[4-(5-methylpyridin-3-yl)benzene-1-sulfonyl]propanamide [Eddie 2019]; N-[(1S)-3-amino-1-cyano-3-oxopropyl]-2,2-dimethyl-3-[4-[4-(trifluoromethyl)pyridin-3-yl]benzene-1-sulfonyl]propanamide [Eddie 2019]; N-[(1S)-3-amino-1-cyano-3-oxopropyl]-2,2-dimethyl-3-[4-[5-(trifluoromethyl)pyridin-3-yl]benzene-1-sulfonyl]propanamide [Eddie 2019]; N-[(1S)-3-amino-1-cyano-3-oxopropyl]-3-(2',3'-difluoro[1,1'-biphenyl]-4-sulfonyl)-2,2-dimethylpropanamide [Eddie 2019]; N-[(1S)-3-amino-1-cyano-3-oxopropyl]-3-(2',4'-dichloro[1,1'-biphenyl]-4-sulfonyl)-2,2-dimethylpropanamide [Eddie 2019]; N-[(1S)-3-amino-1-cyano-3-oxopropyl]-3-(2',4'-difluoro[1,1'-biphenyl]-4-sulfonyl)-2,2-dimethylpropanamide [Eddie 2019]; N-[(1S)-3-amino-1-cyano-3-oxopropyl]-3-(3',5'-difluoro[1,1'-biphenyl]-4-sulfonyl)-2,2-dimethylpropanamide [Eddie 2019]; N-[(1S)-3-amino-1-cyano-3-oxopropyl]-3-(3'-fluoro[1,1'-biphenyl]-4-sulfonyl)-2,2-dimethylpropanamide [Eddie 2019]; N-[(1S)-3-amino-1-cyano-3-oxopropyl]-3-(4'-butyl[1,1'-biphenyl]-4-sulfonyl)-2,2-dimethylpropanamide [Eddie 2019]; N-[(1S)-3-amino-1-cyano-3-oxopropyl]-3-(4'-chloro[1,1'-biphenyl]-4-sulfonyl)-2,2-dimethylpropanamide [Eddie 2019]; N-[(1S)-3-amino-1-cyano-3-oxopropyl]-3-(4'-fluoro[1,1'-biphenyl]-4-sulfonyl)-2,2-dimethylpropanamide [Eddie 2019]; N-[(1S)-3-amino-1-cyano-3-oxopropyl]-3-(4'-tert-butyl[1,1'-biphenyl]-4-sulfonyl)-2,2-dimethylpropanamide [Eddie 2019]; N-[(1S)-3-amino-1-cyano-3-oxopropyl]-3-([1,1'-biphenyl]-4-sulfonyl)-2,2-dimethylpropanamide [Eddie 2019]; N-[(1S)-3-amino-1-cyano-3-oxopropyl]-3-[4-(1,3-benzothiazol-5-yl)benzene-1-sulfonyl]-2,2-dimethylpropanamide [Eddie 2019]; N-[(1S)-3-amino-1-cyano-3-oxopropyl]-3-[4-(4-chloropyridin-3-yl)benzene-1-sulfonyl]-2,2-dimethylpropanamide [Eddie 2019]
Inhibitors (-) in Homo sapiens: N-[(1S)-3-amino-1-cyano-3-oxopropyl]-3-[4-(4-fluoropyridin-3-yl)benzene-1-sulfonyl]-2,2-dimethylpropanamide [Eddie 2019]; N-[(1S)-3-amino-1-cyano-3-oxopropyl]-3-[4-(4-tert-butylpyridin-3-yl)benzene-1-sulfonyl]-2,2-dimethylpropanamide [Eddie 2019]; N-[(1S)-3-amino-1-cyano-3-oxopropyl]-3-[4-(5-chloropyridin-3-yl)benzene-1-sulfonyl]-2,2-dimethylpropanamide [Eddie 2019]; N-[(1S)-3-amino-1-cyano-3-oxopropyl]-3-[4-(5-fluoropyridin-3-yl)benzene-1-sulfonyl]-2,2-dimethylpropanamide [Eddie 2019]; terramycin [Zhao 2018]
Ki in Homo sapiens: 0.00000012 mM for N-[(1S)-3-amino-1-cyano-3-oxopropyl]-2,2-dimethyl-3-[4-(1-methyl-1H-indazol-7-yl)benzene-1-sulfonyl]propanamide (pH 7.4, 37°C) [Eddie 2019]; 0.00000026 mM for N-[(1S)-3-amino-1-cyano-3-oxopropyl]-2,2-dimethyl-3-[4-(2-methyl-2H-indazol-5-yl)benzene-1-sulfonyl]propanamide (pH 7.4, 37°C) [Eddie 2019]; 0.00000047 mM for N-[(1S)-3-amino-1-cyano-3-oxopropyl]-3-[4-(1,3-benzothiazol-5-yl)benzene-1-sulfonyl]-2,2-dimethylpropanamide (pH 7.4, 37°C) [Eddie 2019]; 0.0000013 mM for N-[(1S)-3-amino-1-cyano-3-oxopropyl]-3-(3'-fluoro[1,1'-biphenyl]-4-sulfonyl)-2,2-dimethylpropanamide (pH 7.4, 37°C) [Eddie 2019]; 0.0000014 mM for N-[(1S)-3-amino-1-cyano-3-oxopropyl]-3-[4-(4-tert-butylpyridin-3-yl)benzene-1-sulfonyl]-2,2-dimethylpropanamide (pH 7.4, 37°C) [Eddie 2019]; 0.0000015 mM for N-[(1S)-3-amino-1-cyano-3-oxopropyl]-3-[4-(5-chloropyridin-3-yl)benzene-1-sulfonyl]-2,2-dimethylpropanamide (pH 7.4, 37°C) [Eddie 2019]; 0.0000036 mM for N-[(1S)-3-amino-1-cyano-3-oxopropyl]-2,2-dimethyl-3-[4-(1-methyl-1H-indazol-5-yl)benzene-1-sulfonyl]propanamide (pH 7.4, 37°C) [Eddie 2019]; 0.0000055 mM for N-[(1S)-3-amino-1-cyano-3-oxopropyl]-3-(4'-fluoro[1,1'-biphenyl]-4-sulfonyl)-2,2-dimethylpropanamide (pH 7.4, 37°C) [Eddie 2019]; 0.0000071 mM for N-[(1S)-3-amino-1-cyano-3-oxopropyl]-3-(4'-chloro[1,1'-biphenyl]-4-sulfonyl)-2,2-dimethylpropanamide (pH 7.4, 37°C) [Eddie 2019]; 0.0000098 mM for N-[(1S)-3-amino-1-cyano-3-oxopropyl]-2,2-dimethyl-3-[4-(2-methyl-2H-indazol-7-yl)benzene-1-sulfonyl]propanamide (pH 7.4, 37°C) [Eddie 2019]; 0.000012 mM for N-[(1S)-3-amino-1-cyano-3-oxopropyl]-2,2-dimethyl-3-[4-[5-(trifluoromethyl)pyridin-3-yl]benzene-1-sulfonyl]propanamide (pH 7.4, 37°C) [Eddie 2019]; 0.000012 mM for N-[(1S)-3-amino-1-cyano-3-oxopropyl]-3-[4-(4-chloropyridin-3-yl)benzene-1-sulfonyl]-2,2-dimethylpropanamide (pH 7.4, 37°C) [Eddie 2019]; 0.000015 mM for N-[(1S)-3-amino-1-cyano-3-oxopropyl]-2,2-dimethyl-3-[4-(5-methylpyridin-3-yl)benzene-1-sulfonyl]propanamide (pH 7.4, 37°C) [Eddie 2019]; 0.000018 mM for N-[(1S)-3-amino-1-cyano-3-oxopropyl]-2,2-dimethyl-3-[4-[4-(trifluoromethyl)pyridin-3-yl]benzene-1-sulfonyl]propanamide (pH 7.4, 37°C) [Eddie 2019]; 0.000026 mM for N-[(1S)-3-amino-1-cyano-3-oxopropyl]-2,2-dimethyl-3-[4-(4-methylpyridin-3-yl)benzene-1-sulfonyl]propanamide (pH 7.4, 37°C) [Eddie 2019]; 0.000033 mM for N-[(1S)-3-amino-1-cyano-3-oxopropyl]-3-(2',3'-difluoro[1,1'-biphenyl]-4-sulfonyl)-2,2-dimethylpropanamide (pH 7.4, 37°C) [Eddie 2019]; 0.000034 mM for N-[(1S)-3-amino-1-cyano-3-oxopropyl]-3-([1,1'-biphenyl]-4-sulfonyl)-2,2-dimethylpropanamide (pH 7.4, 37°C) [Eddie 2019]
Ki in Homo sapiens: 0.000059 mM for N-[(1S)-3-amino-1-cyano-3-oxopropyl]-2,2-dimethyl-3-[2'-(trifluoromethyl)[1,1'-biphenyl]-4-sulfonyl]propanamide (pH 7.4, 37°C) [Eddie 2019]; 0.000078 mM for N-[(1S)-3-amino-1-cyano-3-oxopropyl]-3-[4-(5-fluoropyridin-3-yl)benzene-1-sulfonyl]-2,2-dimethylpropanamide (pH 7.4, 37°C) [Eddie 2019]; 0.000082 mM for N-[(1S)-3-amino-1-cyano-3-oxopropyl]-3-(2',4'-difluoro[1,1'-biphenyl]-4-sulfonyl)-2,2-dimethylpropanamide (pH 7.4, 37°C) [Eddie 2019]; 0.000096 mM for N-[(1S)-3-amino-1-cyano-3-oxopropyl]-3-[4-(4-fluoropyridin-3-yl)benzene-1-sulfonyl]-2,2-dimethylpropanamide (pH 7.4, 37°C) [Eddie 2019]; 0.00011 mM for N-[(1S)-3-amino-1-cyano-3-oxopropyl]-3-(3',5'-difluoro[1,1'-biphenyl]-4-sulfonyl)-2,2-dimethylpropanamide (pH 7.4, 37°C) [Eddie 2019]; 0.00016 mM for N-[(1S)-3-amino-1-cyano-3-oxopropyl]-3-(4'-butyl[1,1'-biphenyl]-4-sulfonyl)-2,2-dimethylpropanamide (pH 7.4, 37°C) [Eddie 2019]; 0.00028 mM for N-[(1S)-3-amino-1-cyano-3-oxopropyl]-3-(2',4'-dichloro[1,1'-biphenyl]-4-sulfonyl)-2,2-dimethylpropanamide (pH 7.4, 37°C) [Eddie 2019]; 0.00029 mM for N-[(1S)-3-amino-1-cyano-3-oxopropyl]-2,2-dimethyl-3-[4'-(trifluoromethyl)[1,1'-biphenyl]-4-sulfonyl]propanamide (pH 7.4, 37°C) [Eddie 2019]; 0.00087 mM for N-[(1S)-3-amino-1-cyano-3-oxopropyl]-3-(4'-tert-butyl[1,1'-biphenyl]-4-sulfonyl)-2,2-dimethylpropanamide (pH 7.4, 37°C) [Eddie 2019]
IC50 in Homo sapiens: 0.0000044 mM for (1-[[(2S)-2-[[2-(2-amino-2-oxoethyl)-2-[[(2S,3S)-3-(ethoxycarbonyl)oxiran-2-yl]carbonyl]hydrazinyl]carbonyl]pyrrolidin-1-yl]carbonyl]cyclopropyl)carbamic acid (pH 5.8, temperature not specified in the publication) [Lee 2011]; 0.0000065 mM for [1-[(2S)-2-([2-(2-amino-2-oxoethyl)-2-[(2E)-4-ethoxy-4-oxobut-2-enoyl]hydrazinyl]carbonyl)pyrrolidin-1-yl]-1-oxobutan-2-yl]carbamic acid (pH 5.8, temperature not specified in the publication) [Lee 2011]; 0.0000081 mM for [1-[(2S)-2-[[2-(2-amino-2-oxoethyl)-2-[[(2R,3R)-3-(ethoxycarbonyl)oxiran-2-yl]carbonyl]hydrazinyl]carbonyl]pyrrolidin-1-yl]-1-oxobutan-2-yl]carbamic acid (pH 5.8, temperature not specified in the publication) [Lee 2011]; 0.0000083 mM for (2S)-2-([2-(2-amino-2-oxoethyl)-2-[(2E)-4-ethoxy-4-oxobut-2-enoyl]hydrazinyl]carbonyl)pyrrolidine-1-carboxylic acid (pH 5.8, temperature not specified in the publication) [Lee 2011]; 0.0000086 mM for (1-[[(2S)-2-[[2-(2-amino-2-oxoethyl)-2-[[(2S,3S)-3-(ethoxycarbonyl)oxiran-2-yl]carbonyl]hydrazinyl]carbonyl]pyrrolidin-1-yl]carbonyl]cyclopropyl)carbamic acid (pH 5.8, temperature not specified in the publication) [Lee 2011]; 0.0000093 mM for (1-[[(2S)-2-([2-(2-amino-2-oxoethyl)-2-[(2E)-4-ethoxy-4-oxobut-2-enoyl]hydrazinyl]carbonyl)pyrrolidin-1-yl]carbonyl]cyclopropyl)carbamic acid (pH 5.8, temperature not specified in the publication) [Lee 2011]; 0.0000093 mM for (2S)-2-[[2-(2-amino-2-oxoethyl)-2-[[(2S,3S)-3-(ethoxycarbonyl)oxiran-2-yl]carbonyl]hydrazinyl]carbonyl]pyrrolidine-1-carboxylic acid (pH 5.8, temperature not specified in the publication) [Lee 2011]; 0.000017 mM for [1-[(2S)-2-([2-(2-amino-2-oxoethyl)-2-[(2E)-4-ethoxy-4-oxobut-2-enoyl]hydrazinyl]carbonyl)pyrrolidin-1-yl]-1-oxopent-4-yn-2-yl]carbamic acid (pH 5.8, temperature not specified in the publication) [Lee 2011]; 0.000141 mM for [(2Z)-1-[(2S)-2-([2-(2-amino-2-oxoethyl)-2-[(2E)-4-ethoxy-4-oxobut-2-enoyl]hydrazinyl]carbonyl)pyrrolidin-1-yl]-1-oxobut-2-en-2-yl]carbamic acid (pH 5.8, temperature not specified in the publication) [Lee 2011]; 0.000148 mM for [1-[(2S)-2-([2-(2-amino-2-oxoethyl)-2-[(2E)-4-ethoxy-4-oxobut-2-enoyl]hydrazinyl]carbonyl)pyrrolidin-1-yl]-3-methyl-1-oxobut-2-en-2-yl]carbamic acid (pH 5.8, temperature not specified in the publication) [Lee 2011]; 0.000167 mM for 4-[[(2S)-2-([2-(2-amino-2-oxoethyl)-2-[(2E)-4-ethoxy-4-oxobut-2-enoyl]hydrazinyl]carbonyl)pyrrolidin-1-yl]carbonyl]-1,3-thiazolidine-3-carboxylic acid (pH 5.8, temperature not specified in the publication) [Lee 2011]

References:
[Chen 2001] Chen, J.M.; Fortunato, M.; Stevens, R.A.E.; Barrett, A.J. Activation of progelatinase A by mammalian lugumain, a recently discovered cysteine proteinase (2001), Biol. Chem., 382, 777-783.
[Loak 2003] Loak, K.; Li, D.N.; Manoury, B.; Billson, J.; Morton, F.; Hewitt, E.; Watts, C. Novel cell-permeable acyloxymethylketone inhibitors of asparaginyl endopeptidase (2003), Biol. Chem., 384, 1239-1246.
[Halfon 1998] Halfon, S.; Patel, S.; Vega, F.; Zurawski, S.; Zurawski, G. Autocatalytic activation of human legumain at aspartic acid residues (1998), FEBS Lett., 438, 114-118.
[Chen 1997] Chen, J.M.; Dando, P.M.; Rawlings, N.D.; Brown, M.A.; Young, N.E.; Stevens, R.A.; Hewitt, E.; Watts, C.; Barrett, A.J. Cloning, isolation, and characterization of mammalian legumain, an asparaginyl endopeptidase (1997), J. Biol. Chem., 272, 8090-8098.
[Choi 1999] Choi, S.J.; Reddy, S.V.; Devlin, R.D.; Menaa, C.; Chung, H.; Boyce, B.B.; Roodman, G.D. Identification of human asparaginyl endopeptidase (legumain) as an inhibitor of osteoclast formation and bone resorption (1999), J. Biol. Chem., 274, 27747-27753.
[Mathieu 2002] Mathieu, M.A.; Bogyo, M.; Caffrey, C.R.; Choe, Y.; Lee, J.; Chapman, H.; Sajid, M.; Craik, C.S.; McKerrow, J.H. Substrate specificity of schistosome versus human legumain determined by P1-P3 peptide libraries (2002), Mol. Biochem. Parasitol., 121, 99-105.
[Murthy 2005] Murthy, R.V.; Arbman, G.; Gao, J.; Roodman, G.D.; Sun, X.F. Legumain expression in relation to clinicopathologic and biological variables in colorectal cancer (2005), Clin. Cancer Res., 11, 2293-2299.
[Wolk 2005] Wolk, K.; Gruetz, G.; Witte, K.; Volk, H.D.; Sabat, R. The expression of legumain, an asparaginyl endopeptidase that controls antigen processing, is reduced in endotoxin-tolerant monocytes (2005), Genes Immun., 6, 452-456.
[Chen 2004a] Chen, J.; Dando, P.M.; Barrett, A.J. Mammalian legumain (2004), Handbook of Proteolytic Enzymes (Barrett, A. J. , Rawlings, N. D. , Woessner, J. F. , eds. )Academic Press, 2, 1302-1305.
[Brindley 2004] Brindley, P.J.; Dalton, J.P. Schistosome legumain (2004), Handbook of Proteolytic Enzymes (Barrett, A. J. , Rawlings, N. D. , Woessner, J. F. , eds. )Academic Press, 2, 1305-1310.
[Vigneswaran 2006] Vigneswaran, N.; Wu, J.; Nagaraj, N.; James, R.; Zeeuwen, P.; Zacharias, W. Silencing of cystatin M in metastatic oral cancer cell line MDA-686Ln by siRNA increases cysteine proteinases and legumain activities, cell proliferation and in vitro invasion (2006), Life Sci., 78, 898-907.
[Martinez 2007] Martinez, M.; Diaz-Mendoza, M.; Carrillo, L.; Diaz, I. Carboxy terminal extended phytocystatins are bifunctional inhibitors of papain and legumain cysteine proteinases (2007), FEBS Lett., 581, 2914-2918.
[Clerin 2008] Clerin, V.; Shih, H.H.; Deng, N.; Hebert, G.; Resmini, C.; Shields, K.M.; Feldman, J.L.; Winkler, A.; Albert, L.; Maganti, V.; Wong, A.; Paulsen, J.E.; Keith, J.C.; Vlasuk, G.P.; Pittman, D.D. Expression of the cysteine protease legumain in vascular lesions and functional implications in atherogenesis (2008), Atherosclerosis, 201, 53-66.
[Sexton 2007] Sexton, K.B.; Witte, M.D.; Blum, G.; Bogyo, M. Design of cell-permeable, fluorescent activity-based probes for the lysosomal cysteine protease asparaginyl endopeptidase (AEP)/legumain (2007), Bioorg. Med. Chem. Lett., 17, 649-653.
[Stern 2009] Stern, L.; Perry, R.; Ofek, P.; Many, A.; Shabat, D.; Satchi-Fainaro, R. A novel antitumor prodrug platform designed to be cleaved by the endoprotease legumain (2009), Bioconjug. Chem., 20, 500-510.
[Briggs 2010] Briggs, J.; Haugen, M.; Johansen, H.; Riker, A.; Abrahamson, M.; Fodstad, Ø.; Mælandsmo, G.; Solberg, R. Cystatin E/M suppresses legumain activity and invasion of human melanoma (2010), BMC Cancer, 10, 17.
[Dall 2012] Dall, E.; Brandstetter, H. Activation of legumain involves proteolytic and conformational events, resulting in a context- and substrate-dependent activity profile (2012), Acta Crystallogr. Sect. F, 68, 24-31.
[Lee 2011] Lee, J.; Bogyo, M. Synthesis and evaluation of aza-peptidyl inhibitors of the lysosomal asparaginyl endopeptidase, legumain (2011), Bioorg. Med. Chem. Lett., 22, 1340-1343.
[Andrade 2011] Andrade, V.; Guerra, M.; Jardim, C.; Melo, F.; Silva, W.; Ortega, J.M.; Robert, M.; Nathanson, M.H.; Leite, F. Nucleoplasmic calcium regulates cell proliferation through legumain (2011), J. Hepatol., 55, 626-635.
[Dall 2015] Dall, E.; Fegg, J.C.; Briza, P.; Brandstetter, H. Structure and mechanism of an aspartimide-dependent peptide ligase in human legumain (2015), Angew. Chem. Int. Ed. Engl., 54, 2917-2921.
[Smith 2012] Smith, R.; Johansen, H.T.; Nilsen, H.; Haugen, M.H.; Pettersen, S.J.; Maelandsmo, G.M.; Abrahamson, M.; Solberg, R. Intra- and extracellular regulation of activity and processing of legumain by cystatin E/M (2012), Biochimie, 94, 2590-2599.
[Solberg 2015] Solberg, R.; Smith, R.; Almloef, M.; Tewolde, E.; Nilsen, H.; Johansen, H.T. Legumain expression, activity and secretion are increased during monocyte-to-macrophage differentiation and inhibited by atorvastatin (2015), Biol. Chem., 396, 71-80.
[Elsaesser 2017] Elsaesser, B.; Zauner, F.B.; Messner, J.; Soh, W.T.; Dall, E.; Brandstetter, H. Distinct roles of catalytic cysteine and histidine in the protease and ligase mechanisms of human legumain as revealed by DFT-based QM/MM simulations (2017), ACS Catal., 7, 5585-5593 .
[Dall 2016] Dall, E.; Brandstetter, H. Structure and function of legumain in health and disease (2016), Biochimie, 122, 126-150 .
[Ness 2015] Ness, K.A.; Eddie, S.L.; Higgins, C.A.; Templeman, A.; DCosta, Z.; Gaddale, K.K.; Bouzzaoui, S.; Jordan, L.; Janssen, D.; Harrison, T.; Burkamp, F.; Young, A.; Burden, R.; Scott, C.J.; Mullan, P.B.; Williams, R. Development of a potent and selective cell penetrant Legumain inhibitor (2015), Bioorg. Med. Chem. Lett., 25, 5642-5645 .
[Ness 2016] Ness, K.A.; Eddie, S.L.; Burton, S.; Harrison, T.; Mullan, P.; Williams, R. Flat SAR of P3-methylsulphonamide based small molecule legumain inhibitors (2016), Bioorg. Med. Chem. Lett., 26, 413-416 .
[Eddie 2019] Eddie, S.L.; Gregson, A.; Graham, E.; Burton, S.; Harrison, T.; Burden, R.; Scott, C.J.; Mullan, P.B.; Williams, R. Identification and SAR exploration of a novel series of legumain inhibitors (2019), Bioorg. Med. Chem. Lett., 29, 1546-1548 .
[Vidmar 2017] Vidmar, R.; Vizovisek, M.; Turk, D.; Turk, B.; Fonovic, M. Protease cleavage site fingerprinting by label-free in-gel degradomics reveals pH-dependent specificity switch of legumain (2017), EMBO J., 36, 2455-2465 .
[Zhao 2018] Zhao, T.; Li, Z.; Guo, Z.; Wang, A.; Liu, Z.; Zhao, Q.; Li, Y.; McKenzie, E.A.; Diao, A. Functional recombinant human Legumain protein expression in Pichia pastoris to enable screening for Legumain small molecule inhibitors (2018), Protein Expr. Purif., 150, 12-16 .